Causal activity model. Organism: Mus musculus.

1. L-glutamine transmembrane transporter activity, enabled by Slc38a1 [direct assay: PMID 11325958]
   L-glutamine zwitterion => L-glutamine zwitterion
   occurs in: plasma membrane [PMID 11325958]
   is causally upstream of step 2 (Gls glutaminase activity)
2. glutaminase activity, enabled by Gls [direct assay, mutant phenotype: PMID 16641247, PMID 22228304, PMID 9170104]
   water + L-glutamine zwitterion => ammonium + L-glutamate(1-)
   occurs in: mitochondrial matrix [PMID 22228304]
   part of: L-glutamine catabolic process (primary input L-glutamine zwitterion) [PMID 16641247]
   small-molecule activator (+): hydrogenphosphate [PMID 22228304]
   provides input for step 3 (Got2 L-aspartate:2-oxoglutarate transaminase activity)
3. L-aspartate:2-oxoglutarate transaminase activity, enabled by Got2 [direct assay: PMID 4193185]
   oxaloacetate(2-) + L-glutamate(1-) => 2-oxoglutarate(2-) + L-aspartate(1-)
   occurs in: mitochondrial matrix [PMID 4193185]
   part of: L-glutamate catabolic process (part of L-glutamine catabolic process (primary input L-glutamine zwitterion)) [PMID 4193185]

Gene products: Gls, Got2, Slc38a1

Model: Glutamine catabolic process 1 (Mouse)